Reserpine
Homo sapiens, Comparative Toxicogenomics Database, MeSH D012110

Reserpine results in increased expression of mRNA:
- AKR1B10, GCNT3, SQSTM1 (PMID 26198647)
- ABCB1 (PMID 7476894)
- CYP3A4 (PMID 16837568)
- SIAH1 (PMID 19607803)
- TFF1 (PMID 35307500)

Reserpine results in decreased activity of protein:
- KCNA3, KCNH2 (PMID 21362439)
- ABCB1 (PMID 19528478)
- ABCB11 (PMID 20829430)
- SLC18A2 (PMID 15475732)

Reserpine results in increased expression of protein:
- ABCB1, CYP3A4, CYP3A5 (PMID 8632764)

Reserpine results in decreased expression of protein:
- CCND1, MYC (PMID 19607803)
- IL10 (PMID 16985181)

Reserpine results in decreased expression of mRNA:
- CCND1 (PMID 19607803)
- IL10 (PMID 16985181)

Reserpine binds to promoter:
- BIRC5 (PMID 17968851)

Reserpine binds to protein:
- SLC18A2 (PMID 7912402)

Interactions in context:
- Cycloheximide promotes the reaction [Reserpine results in increased expression of ABCB1 mRNA] (PMID 7476894)
- Reserpine inhibits the reaction [ABCB1 protein affects the export of calcein AM] (PMID 10617675)
- Reserpine inhibits the reaction [ABCB1 protein results in increased secretion of fluorexon] (PMID 12235267)
- Reserpine inhibits the reaction [ABCB1 protein results in increased secretion of Vinblastine] (PMID 12235267)
- Reserpine inhibits the reaction [ABCB11 protein results in increased transport of Taurocholic Acid] (PMID 24014644)
- Reserpine inhibits the reaction [ABCG2 protein results in increased transport of bisbenzimide ethoxide trihydrochloride] (PMID 12869632)
- Reserpine inhibits the reaction [ABCG2 protein results in increased transport of Irinotecan] (PMID 12869632)
- Reserpine inhibits the reaction [Stanozolol binds to and results in increased activity of AR protein] (PMID 29162470)
- Reserpine inhibits the reaction [Tetrachlorodibenzodioxin results in increased activity of CYP1A1 protein] (PMID 18493746)
- Reserpine promotes the reaction [Benzo(a)pyrene results in increased expression of and results in increased activity of CYP1A1 protein] (PMID 15627480)
- Reserpine promotes the reaction [Benzo(a)pyrene results in increased expression of CYP1A1 mRNA] (PMID 15627480)
- [Reserpine results in increased activity of NR1I3 protein alternative form] which results in increased expression of CYP2B6 mRNA (PMID 17041008)
- Reserpine inhibits the reaction [Calcitriol results in increased expression of CYP3A4 protein] (PMID 29782822)
- [Reserpine results in increased activity of NR1I2 protein] which results in increased expression of CYP3A4 mRNA (PMID 17041008)
- SCH 23390 inhibits the reaction [Reserpine results in decreased expression of IL10 mRNA] (PMID 16985181)
- SCH 23390 inhibits the reaction [Reserpine results in decreased expression of IL10 protein] (PMID 16985181)
- [Reserpine results in decreased activity of KCNA3 protein] which results in decreased import of Thallium (PMID 21362439)
- [Reserpine results in decreased activity of KCNH2 protein] which results in decreased import of Thallium (PMID 21362439)
- Reserpine inhibits the reaction [SLC18A1 protein results in increased uptake of Serotonin] (PMID 8245983)
- Reserpine inhibits the reaction [SLC18A2 protein results in increased uptake of Dopamine] (PMID 29908239)
- SLC18A2 gene SNP results in decreased susceptibility to Reserpine (PMID 15475732)
